EC 5.4.99.2: methylmalonyl-CoA mutase (BRENDA) (part 1 of 4)
Reaction: (R)-methylmalonyl-CoA = succinyl-CoA
Class: Isomerases > Intramolecular transferases > Transferring other groups
Synonyms: Mutase, methylmalonyl coenzyme A, Methylmalonyl coenzyme A mutase, Methylmalonyl CoA mutase, Methylmalonyl coenzyme A carbonylmutase, (S)-Methylmalonyl-CoA mutase, MCM, Methylmalonyl-CoA-carbonyl mutase, MCB-beta, MCM-alpha, MCM-beta, (R)-2-methyl-3-oxopropanoyl-CoA CoA-carbonylmutase, methylmalonyl-CoA mutase, mcmB, mmcm-1, L-methylmalonyl-co-enzyme-A mutase, L-methylmalonyl-CoA mutase, sleeping beauty mutase, Sbm, MuT, Msed_0638, Msed_2055, mitochondrial methylmalonyl-CoA mutase, hMCM, cobalamin-dependent methylmalonyl-CoA mutase
BRENDA pathways: CO2 fixation in Crenarchaeota; methylaspartate cycle; propionate fermentation
KEGG pathways: Glyoxylate and dicarboxylate metabolism; Microbial metabolism in diverse environments; Propanoate metabolism; Valine, leucine and isoleucine degradation
MetaCyc pathways: (S)-lactate fermentation to propanoate, acetate and hydrogen; 3-hydroxypropanoate cycle; 3-hydroxypropanoate/4-hydroxybutanate cycle; anaerobic energy metabolism (invertebrates, mitochondrial); conversion of succinate to propanoate; crotonyl-CoA/ethylmalonyl-CoA/hydroxybutyryl-CoA cycle (engineered); methylaspartate cycle; propanoyl CoA degradation I; pyruvate fermentation to propanoate I

Protein:
- Solanum tuberosum, Mus musculus, Propionibacterium freudenreichii subsp. shermanii, Serratia plymuthica, Oryctolagus cuniculus, Homo sapiens, Mammalia, Ovis aries, Saccharopolyspora erythraea, Sinorhizobium meliloti, Cupriavidus metallidurans, Geobacter metallireducens, Halalkalibacterium halodurans, Paraburkholderia fungorum, Thermobifida fusca, Caenorhabditis elegans, Methylorubrum extorquens, Rattus norvegicus, Mycobacterium tuberculosis, Mycobacterium tuberculosis H37Rv, Escherichia coli, Corynebacterium glutamicum, Streptomyces clavuligerus, Streptomyces clavuligerus CKD1119, Sus scrofa, Bos taurus [Poston 1978, Wilkemeyer 1990, Zagalak 1974, Sato 1976, Kolhouse 1977, Murthy 1977, Kolhouse 1980, Gaudemer 1981, Retey 1982, Fenton 1982, Hunaiti 1984, Michenfelder 1986, Francalanci 1986, Marsh 1988, Ledley 1988, Kolhouse 1988, McKie 1990, Mancia 1996, Marsh 1989, Mancia F.; Evans 1998, Poppe 1997, Abend 1997, Zhao 1994, Janata 1997, Retey 1978]
- further papers [Miyamoto 2003, Chowdhury 1999, Mancia 1999, Chowdhury 2000, Thoma 2000, Chowdhury 2001, Vlasie 2002, Korotkova 2004, Vlasie 2004, Chandler 2006, Deodato 2006, Padovani 2006a, Padovani 2006b, Carlucci 2007, Kwiecien 2006, Padovani 2006c, Dybala-Defratyka 2007, Paizs 2008, Nakao 2009, Savvi 2008, Froese 2009, Bandarian 2008, Zhang 2010, Botella 2009, Mo 2009]
- further papers [Ballhausen 2009, Takahashi-Iniguez 2011, de la Fuente 2011, Ouattara 2013]
- Baby hamster kidney fibroblast like cells; Cricetulus sp. [Kambo 2005]
- expressed in Saccharomyces cerevisiae; Homo sapiens [Taoka 1994]
- strain 52W and strain St 33; Propionibacterium freudenreichii subsp. shermanii [Retey 1982]
- icmF (Q8F222); Leptospira interrogans serovar lai str. 56601 [Korotkova 2004]
- icmF (Q8Y2U5); Ralstonia solanacearum [Korotkova 2004]
- MCM (B7XBM0); Euglena gracilis, Euglena gracilis Z [Miyamoto 2010]
- mcmB (Q6TMA2), Q84FZ1 (mcmB (Q6TMA2): beta subunit; Q84FZ1: alpha subunit); Methylorubrum extorquens [Korotkova 2004]
- mmcm-1 (Q23381); Caenorhabditis elegans, Caenorhabditis elegans N2 Bristol [Bito 2014]
- MMUT (P22033); Homo sapiens [Froese 2010, Buck 2012, Makins 2013, Chandler 2012, Gotoh 2015, Takahashi-Iniguez 2017]
- MMUT (Q8MI68); Sus scrofa [Naranjo 2008]
- Msed_0638 (A4YEG1), Msed_2055 (A4YIE3) (A4YEG1: catalytic subunit of methylmalonyl-CoA mutase, A4YIE3: coenzyme B12-binding subunit of methylmalonyl-CoA mutase); Metallosphaera sedula, Metallosphaera sedula DSM 5348 [Han 2012]
- mutA (P11652), mutB (P11653) (mutA (P11652): small subunit; mutB (P11653): large subunit); Propionibacterium freudenreichii subsp. shermanii [Korotkova 2004]
- PH1306 (O74009), PH0275 (O58013) (large and small subunits); Pyrococcus horikoshii, Pyrococcus horikoshii ATCC 700860 / DSM 12428 / JCM 9974 / NBRC 100139 / OT-3 [Yabuta 2015]

Reaction and mechanism:
- (R)-methylmalonyl-CoA = succinyl-CoA (ONIOM calculations based on protein structure. Homolytic Co-C5 bond cleavage in the 5-deoxyadenosylcobalamin cofactor is a stepwise process in which conformational changens in the 5-deoxyadenosine moiety proceed the actual homolysis step. The movement of the deoxyadenosine moity during homolysis positions the resulting 5-deoxyadenosyl radical for the subsequent hydrogen atom transfer from the substrate); Propionibacterium freudenreichii subsp. shermanii [Kwiecien 2006]
- (R)-methylmalonyl-CoA = succinyl-CoA (evidence for radical intermediates); Propionibacterium freudenreichii subsp. shermanii [Zhao 1994]
- (R)-methylmalonyl-CoA = succinyl-CoA (intrinsic hydrogen isotope effect is 51 due to multidimensional tunneling. Corner-cutting tunneling decreases the distance over which the system tunnels without a comparable increase in either the effective potential barrier or the effective mass for tunneling); Propionibacterium freudenreichii subsp. shermanii [Dybala-Defratyka 2007]
- (R)-methylmalonyl-CoA = succinyl-CoA (mechanism); Ovis aries, Propionibacterium freudenreichii subsp. shermanii [Retey 1982, Abend 1997, Retey 1978]
- (R)-methylmalonyl-CoA = succinyl-CoA (mechanism, overview, a gradual weakening of the electrostatic energy between the protein and the ribose leads to a progressive increase in the activation energy barrier for Co-C bond homolysis, key role for the conserved polar glutamate residue in controlling the initial generation of radical species); Homo sapiens [Makins 2013]

Natural substrates and products:
- acts as a cobalamin binding protein; Oryctolagus cuniculus [Kolhouse 1977]
- this enzyme is deficient in methylmalonic acidemia; Homo sapiens [Ledley 1988, Janata 1997]
- (R)-2-Methyl-3-oxopropanoyl-CoA -> ?; Homo sapiens [Janata 1997]
- (R)-2-Methyl-3-oxopropanoyl-CoA -> ? (key position in metabolism of propionic acid); Ovis aries [Retey 1982]
- (R)-2-methylmalonyl-CoA -> succinyl-CoA; Propionibacterium freudenreichii subsp. shermanii, Sinorhizobium meliloti, Thermobifida fusca, Methylorubrum extorquens, Halalkalibacterium halodurans, Geobacter metallireducens, Cupriavidus metallidurans, Leptospira interrogans serovar lai str. 56601, Ralstonia solanacearum [Mancia F.; Evans 1998, Miyamoto 2003, Chowdhury 1999, Chowdhury 2000, Chowdhury 2001, Vlasie 2002, Korotkova 2004]
- (R)-2-methylmalonyl-CoA -> succinyl-CoA (MCM forms a complex with MeaB); Methylorubrum extorquens, Paraburkholderia fungorum [Korotkova 2004]
- (R)-2-methylmalonyl-CoA <=> succinyl-CoA; Propionibacterium freudenreichii subsp. shermanii [Mancia 1999, Thoma 2000]
- (R)-methylmalonyl-CoA -> succinyl-CoA; Homo sapiens [Makins 2013, Chandler 2012]
- (R)-methylmalonyl-CoA <=> succinyl-CoA; Homo sapiens, Bos taurus, Pyrococcus horikoshii, Pyrococcus horikoshii ATCC 700860 / DSM 12428 / JCM 9974 / NBRC 100139 / OT-3, Caenorhabditis elegans, Caenorhabditis elegans N2 Bristol [Buck 2012, Ouattara 2013, Gotoh 2015, Takahashi-Iniguez 2017, Yabuta 2015, Bito 2014]
- (R)-methylmalonyl-CoA <=> succinyl-CoA (the enzyme is involved in the 3-hydroxypropionate/4-hydroxybutyrate carbon fixation pathway); Metallosphaera sedula, Metallosphaera sedula DSM 5348 [Han 2012]
- Succinyl-CoA -> ? (production of propionate from succinate); Propionibacterium freudenreichii subsp. shermanii [Retey 1982]
- Succinyl-CoA -> ? (succinyl-CoA is isomerized to methylmalonyl-CoA before incorporation into the macrocyclic lactone of erythromycin); Saccharopolyspora erythraea [Hunaiti 1984]

Substrates and products:
- P-loop GTPase MeaB plays an auxiliary role in catalytic reaction. MeaB increases affinity of the mutase for cofactor 5-deoxyadenosylcobalamin twofold; Methylorubrum extorquens [Padovani 2006b]
- establishment of a method to measure the concentration of succinyl-CoA with UPLC-MS/MS after enzyme reaction using peripheral lymphocytes, and investigation of the MCM activity of patients with methylmalonic acidemia, overview. usage of peripheral lymphocytes and withmethylmalonyl-CoA and adenosylcobalamin for the reaction, and analysis of acyl-CoAs by UPLC-MS/MS, structure and cleavage of succinyl-CoA and methylmalonyl-CoA in collision-induced dissociation after lymphocyte disruption. The cone voltage is 45 V and the collision energy is 30 eV; Homo sapiens [Gotoh 2015]
- human MMAA and MUT interact in vitro and in vivo. This interaction is nucleotide-selective for MMAA and apoenzyme-dependent for MUT and is associated with stimulation of MMAA GTPase activity by MUT; Homo sapiens [Froese 2010]
- (R)-2-Methyl-3-oxopropanoyl-CoA -> ?; Propionibacterium freudenreichii subsp. shermanii, Homo sapiens, Saccharopolyspora erythraea [Retey 1982, Fenton 1982, Hunaiti 1984]
- (R)-2-methylmalonyl-CoA -> succinyl-CoA; Solanum tuberosum, Mus musculus, Propionibacterium freudenreichii subsp. shermanii, Serratia plymuthica, Oryctolagus cuniculus, Homo sapiens, Mammalia, Ovis aries, Saccharopolyspora erythraea, Paraburkholderia fungorum, Methylorubrum extorquens, Sus scrofa, Rattus norvegicus, Escherichia coli, Corynebacterium glutamicum, Streptomyces clavuligerus, Streptomyces clavuligerus CKD1119 [Poston 1978, Wilkemeyer 1990, Zagalak 1974, Sato 1976, Kolhouse 1977, Murthy 1977, Kolhouse 1980, Gaudemer 1981, Retey 1982, Fenton 1982, Hunaiti 1984, Francalanci 1986, Marsh 1988, Ledley 1988, Kolhouse 1988, McKie 1990, Mancia 1996, Marsh 1989, Taoka 1994, Poppe 1997, Abend 1997, Zhao 1994, Janata 1997, Korotkova 2004, Padovani 2006a]
- (R)-2-methylmalonyl-CoA -> succinyl-CoA; further papers [Padovani 2006b, Naranjo 2008, Nakao 2009, Froese 2009, Bandarian 2008, Botella 2009, Mo 2009, Takahashi-Iniguez 2011, Froese 2010, de la Fuente 2011]
- (R)-2-methylmalonyl-CoA -> succinyl-CoA (r); Mammalia [Michenfelder 1986]
- (R)-2-methylmalonyl-CoA <=> succinyl-CoA; Mycobacterium tuberculosis, Mycobacterium tuberculosis H37Rv, Euglena gracilis, Euglena gracilis Z [Savvi 2008, Miyamoto 2010]
- (R)-2-methylmalonyl-CoA <=> succinyl-CoA (Sbm is only known to accept or produce (R)-2-methylmalonyl-CoA); Escherichia coli [Zhang 2010]
- (R)-methylmalonyl-CoA -> succinyl-CoA (binding of substrate to the enzyme leads to the formation of an electrostatic interaction between a conserved glutamate side chain and the adenosyl ribose of the adenosylcobalamin cofactor. Residue Glu392 is involved in adenosylcobalamin Co-C bond labilization and catalysis); Homo sapiens [Makins 2013]
- (R)-methylmalonyl-CoA <=> succinyl-CoA; Metallosphaera sedula, Metallosphaera sedula DSM 5348 [Han 2012]
- (R/S)-2-methyl-3-oxopropanoyl-CoA -> succinyl-CoA; Homo sapiens [Kolhouse 1988, Taoka 1994]
- (S)-methylmalonyl-CoA -> succinyl-CoA; Homo sapiens [Deodato 2006]
- 4-Carboxy-2-oxobutanoyl-CoA -> ?; Propionibacterium freudenreichii subsp. shermanii [Zhao 1994]
- Ethylmalonyl-CoA -> (2R)-Methylsuccinyl-CoA (reacts about 1000-10000 times moreslowly than the natural substrate; product: + a small amount of (2S)-diastereoisomer); Propionibacterium freudenreichii subsp. shermanii [Retey 1978]
- ethylmalonyl-CoA -> methylsuccinyl-CoA (reacts about 1000-10000 times moreslowly than the natural substrate); Homo sapiens [Taoka 1994]
- Methylmalonyl-carba(dethia)-CoA -> Succinyl-carby(dethia)-CoA (r); Mammalia [Michenfelder 1986]
- methylmalonyl-carba(dethia)-coenzyme A -> succinyl-carby(dethia)-CoA; Mammalia, Propionibacterium freudenreichii subsp. shermanii [Michenfelder 1986, Zhao 1994]
- methylmalonyl-CoA -> succinyl-CoA; Sinorhizobium meliloti [Miyamoto 2003]
- methylmalonyl-CoA <=> succinyl-CoA; Propionibacterium freudenreichii subsp. shermanii, Cricetulus sp. [Vlasie 2004, Kambo 2005]
- Succinyl-carba(dethia)-CoA -> ?; Propionibacterium freudenreichii subsp. shermanii [Zhao 1994]
- Succinyl-dicarba(dethia)-CoA -> ?; Propionibacterium freudenreichii subsp. shermanii [Zhao 1994]

Cofactors:
- 5'-deoxyadenosylcobalamin (P-loop GTPase MeaB increases affinity of the mutase for cofactor twofold, in presence of MeaB and GDP, affinity decreases fivifold); Methylorubrum extorquens [Padovani 2006b]
- 5'-deoxyadenosylcobalamin (the 5'-deoxyadenosyl vitamin B12 orAdoCbl, methylmalonyl-CoA mutase (MCM) requires 5'-deoxyadenosylcobalamin as a cofactor); Pyrococcus horikoshii [Yabuta 2015]
- 5'-deoxyadenosylcobalamin (the apoenzyme is converted to a holoenzyme by incubation for 4 h at 4°C with 0.01 mM 5'-deoxyadenosylcobalamin, the purified enzyme contains one mole of prosthetic 5'-deoxyadenosylcobalamin per mole of subunit); Euglena gracilis [Miyamoto 2010]
- adenosylcobalamin; Propionibacterium freudenreichii subsp. shermanii, Sinorhizobium meliloti, Thermobifida fusca, Methylorubrum extorquens, Halalkalibacterium halodurans, Geobacter metallireducens, Cupriavidus metallidurans, Leptospira interrogans serovar lai str. 56601, Paraburkholderia fungorum, Ralstonia solanacearum, Cricetulus sp., Sus scrofa, Corynebacterium glutamicum, Streptomyces clavuligerus, Rattus norvegicus, Homo sapiens [Mancia F.; Evans 1998, Miyamoto 2003, Chowdhury 1999, Mancia 1999, Chowdhury 2000, Thoma 2000, Chowdhury 2001, Vlasie 2002, Korotkova 2004, Kambo 2005, Naranjo 2008, Botella 2009, Mo 2009, Ballhausen 2009, Froese 2010, de la Fuente 2011]
- adenosylcobalamin (AdoCbl, dependent on); Caenorhabditis elegans [Bito 2014]
- adenosylcobalamin (AdoCbl, the enzyme converts methylmalonyl-CoA to succinyl-CoA employing highly reactive radicals from its cofactor adenosylcobalamin to perform its reaction. Formation and accumulation of OH2Cbl, the oxidized form of the AdoCbl cofactor formed during catalysis, is the cause of hMCM inactivation. GTPase hMMAA is able to remove the damaged cofactor through GTP hydrolysis); Homo sapiens [Takahashi-Iniguez 2017]
- adenosylcobalamin (MCM activity with adenosylcobalamin increases linearly during the first 3-4 min); Homo sapiens [Takahashi-Iniguez 2011]
- adenosylcobalamin (active form of vitamin B12); Homo sapiens [Gotoh 2015]
- adenosylcobalamin (binding analysis with recombinant wild-type and mutant enzymes, overview); Homo sapiens [Makins 2013]
- adenosylcobalamin (dependent on); Mycobacterium tuberculosis, Escherichia coli, Homo sapiens, Bos taurus [Savvi 2008, Froese 2009, Buck 2012, Ouattara 2013]
- adenosylcobalamin (dependent on adenosylcobalamin as prosthetic group, under cobalamin-deficient conditions, (R)-2-methylmalonyl-CoA and its precursor, propionyl-CoA, increase as a result of a decrease in the catalytic activity of MCM due to deficiency of adenosylcobalamin); Rattus norvegicus [Nakao 2009]
- adenosylcobalamin (dependent on adenosylcobalamin which is delivered by adenosyltransferase); Methylorubrum extorquens [Bandarian 2008]
- adenosylcobalamin (the apparent Km value of the apoenzyme is 22.7 nM); Euglena gracilis [Miyamoto 2010]
- Coalpha(alpha-Benzimidazolyl)-Cobeta-adenosyl-cobamide (can serve as coenzyme); Propionibacterium freudenreichii subsp. shermanii [Retey 1982]
- Coalpha-(alpha-Purinyl)-Cobeta-adenosylcobamide (can serve as coenzyme); Propionibacterium freudenreichii subsp. shermanii [Retey 1982]
- Coalpha-Hydroxo-Cobeta-adenosylcobinamide (can serve as coenzyme); Propionibacterium freudenreichii subsp. shermanii [Retey 1982]
- Coalpha[alpha-(Aden-7-yl)]-Cobeta-adenosyl-cobamide (can serve as coenzyme); Propionibacterium freudenreichii subsp. shermanii [Retey 1982]
- Cobalamin; Propionibacterium freudenreichii subsp. shermanii [Retey 1978, Padovani 2006a]
- Cobalamin (dependent on, 2 mol of cobalamin bound per mol of enzyme, are covalently attached); Homo sapiens [Kolhouse 1980]
- Cobalamin (essential to the function of methylmalonyl-CoA mutase, cobalamin is conversed to adenosylcobalamin); Homo sapiens [Froese 2010]
- cobamide; Mammalia [Retey 1982]
- cobamide (Km: 0.000035 mM); Propionibacterium freudenreichii subsp. shermanii [Retey 1982]
- cobamide (Km: 0.00009 mM); Saccharopolyspora erythraea [Hunaiti 1984]
- cobamide (Km: 0.000354 mM); Propionibacterium freudenreichii subsp. shermanii [Poppe 1997]
- cobamide (adenosylcobalamin protects the apoenzyme from inactivation by NEM or iodoacetamide. Km: 0.000021 mM); Ovis aries [Retey 1982]
- cobamide (dependent on); Solanum tuberosum, Mus musculus, Mammalia, Propionibacterium freudenreichii subsp. shermanii, Homo sapiens [Poston 1978, Wilkemeyer 1990, Michenfelder 1986, Francalanci 1986, Marsh 1988, McKie 1990, Marsh 1989, Poppe 1997, Zhao 1994, Janata 1997]
- cobamide (enzyme-bound and free 5'-deoxyadenonosylcobalamin molecules are frequently exchanged during incubation, deuterium is transferred from the 5' position of 5'-deoxyadenonosylcobalamin to the solvent, deuterium scrambling between the two diastereotopic 5'-positions occurrs); Propionibacterium freudenreichii subsp. shermanii [Gaudemer 1981]
- cobamide (one molecule of enzyme contains about 2 molecules of adenosylcobalamin); Ovis aries, Homo sapiens [Retey 1982, Fenton 1982]
- cobamide (required, Km: 0.00005 mM); Homo sapiens [Kolhouse 1988]
- cobamide (stimulates); Solanum tuberosum [Poston 1978]
- deoxyadenosylcobinamide GDP; Propionibacterium freudenreichii subsp. shermanii [Chowdhury 2001]
- hydroxycobalamin (required for Sbm activity); Escherichia coli [Zhang 2010]
- vitamin B12 (required); Serratia plymuthica [Sato 1976]

References:
[Poston 1978] Poston, J.M. Coenzyme B12-dependent enzymes in potatoes: leucine 2,3-aminomutase and methylmalonyl-CoA mutase (1978), Phytochemistry, 17, 401-402.
[Wilkemeyer 1990] Wilkemeyer, M.F.; Crane, A.M.; Ledley, F.D. Primary structure and activity of mouse methylmalonyl-CoA mutase (1990), Biochem. J., 271, 449-455.
[Zagalak 1974] Zagalak, B.; Retey, J.; Sund, H.; Zagalak, B.; Retey, J.; Sund, H. Studies on methylmalonyl-CoA mutase from Propionibacterium shermanii (1974), Eur. J. Biochem., 44, 529-535.
[Sato 1976] Sato, K.; Ueda, S.; Shimizu, S. Methylmalonyl-CoA mutase in a methanol-utilizing bacterium, Protaminobacter ruber (1976), FEBS Lett., 71, 248-250.
[Kolhouse 1977] Kolhouse, J.F.; Allen, R.H. Recognition of two intracellular cobalamin binding proteins and their identification as methylmalonyl-CoA mutase and methionine synthetase (1977), Proc. Natl. Acad. Sci. USA, 74, 921-925.
[Murthy 1977] Murthy, V.V.; Jones, E.; Cole, T.W.; Johnson, J. Purification of methylmalonyl-CoA mutase from Propionibacterium shermanii using affinity chromatography (1977), Biochim. Biophys. Acta, 483, 487-491.
[Kolhouse 1980] Kolhouse, J.F.; Utley, C.; Allen, R.H. Isolation and characterization of methylmalonyl-CoA mutase from human placenta (1980), J. Biol. Chem., 255, 2708-2712.
[Gaudemer 1981] Gaudemer, A.; Zylber, J.; Zylber, N.; Baran-Marszac, M.; Hull, W.E.; Fountoulakis, M.; König, A.; Wölfle, K.; Retey, J. Reversible cleavage of the cobalt-carbon bond of coenzyme B12 catalyzed by methylmalonyl-CoA mutase from Propionibacterium shermanii. The use of coenzyme B12 stereospecifically deuterated in position 5' (1981), Eur. J. Biochem., 119, 279-285.
[Retey 1982] Retey, J. Methylmalonyl-CoA mutase (1982), B12 (Dolphin, D. ed. ) Wiley, New York, 2, 357-379.
[Fenton 1982] Fenton, W.A.; Hack, A.M.; Willard, H.F.; Gertler, A.; Rosenberg, L.E. Purification and properties of methylmalonyl coenzyme A mutase from human liver (1982), Arch. Biochem. Biophys., 214, 815-823.
[Hunaiti 1984] Hunaiti, A.A.; Kolattukudy, P.E. Source of methylmalonyl-coenzyme A for erythromycin synthesis: methylmalonyl-coenzyme A mutase from Streptomyces erythreus (1984), Antimicrob. Agents Chemother., 25, 173-178.
[Michenfelder 1986] Michenfelder, M.; Retey, J. Methylmalonyl-carba(dethia)-coenzyme-A als Substrat der Coenzyme-B12-abhängigen Methylmalonyl-CoA-mutase: enzymatische Umlagerung einer beta- zu einer gamma-Ketosäure (1986), Angew. Chem., 98, 337-338.
[Francalanci 1986] Francalanci, F.; Davis, N.K.; Fuller, J.Q.; Murfitt, D.; Leadlay, P.F. The subunit structure of methylmalonyl-CoA mutase from Propionibacterium shermanii (1986), Biochem. J., 236, 489-494.
[Marsh 1988] Marsh, N.; Leadlay, P.F.; Evans, P.R. Crystallization and preliminary diffraction data for adenosylcobalamin-dependent methylmalonyl-CoA mutase from Propionibacterium shermanii (1988), J. Mol. Biol., 200, 421-422.
[Ledley 1988] Ledley, F.D.; Lumetta, M.; Nguyen, P.N.; Kolhouse, J.F.; Allen, R.H. Molecular cloning of L-methylmalonyl-CoA mutase: gene transfer and analysis of mut cell lines (1988), Proc. Natl. Acad. Sci. USA, 85, 3518-3521.
[Kolhouse 1988] Kolhouse, J.F.; Stabler, S.P.; Allen, R.H. L-Methylmalonyl-CoA mutase from human placenta (1988), Methods Enzymol., 166, 407-414.
[McKie 1990] McKie, N.; Keep, N.H.; Patchett, M.L.; Leadlay, P.F. Adenosylcobalamin-dependent methylmalonyl-CoA mutase from Propionibacterium shermanii (1990), Biochem. J., 269, 293-298.
[Mancia 1996] Mancia, F.; Keep, N.H.; Nakagawa, A.; Leadlay, P.F.; McSweeney, S.; Rasmussen, B.; Bösecke, P.; Diat, O.; Evans, P.R. How coenzyme B12 radicals are generated: the crystal structure of methylmalonyl-coenzyme A mutase at 2 A resolution (1996), Structure, 4, 339-350.
[Marsh 1989] Marsh, E.N.; McKie, N.; Davis, N.K.; Leadlay, P.F. Cloning and structural characterization of the genes coding for adenosylcobalamin-dependent methylmalonyl-CoA mutase from Propionibacterium shermanii (1989), Biochem. J., 260, 345-352.
[Taoka 1994] Taoka, S.; Padmakumar, R.; Lai, M.; Liu, H.; Banerjee, R. Inhibition of the human methylmalonyl-CoA mutase by various CoA-esters (1994), J. Biol. Chem., 269, 31630-31634.
[Mancia F.; Evans 1998] Mancia F.; Evans, P.R. Conformational changes on substrate binding to methylmalonyl CoA mutase and new insights into the free radical mechanism (1998), Structure, 6, 711-720.
[Poppe 1997] Poppe, L.; Stupperich, E.; Hull, W.E.; Buckel, T.; Retey, J. A base-off analogue of coenzyme-B12 with a modified nucleotide loop. 1H-NMR structure analysis and kinetic studies with (R)-methylmalonyl-CoA mutase glycerol dehydratase, and diol dehydratase (1997), Eur. J. Biochem., 250, 303-307.
[Abend 1997] Abend, A.; Illich, V.; Retey, J. Further insights into the mechanism of action of methylmalonyl-CoA mutase by electron paramagnetic resonance studies (1997), Eur. J. Biochem., 249, 180-186.
[Zhao 1994] Zhao, Y.; Abend, A.; Kunz, M.; Such.P.; Retey, J. Electron paramagnetic resonance studies of the methylmalonyl-CoA mutase reaction (1994), Eur. J. Biochem., 225, 891-896.
[Janata 1997] Janata, J.; Kogekar, N.; Fenton, W.A. Expression and kinetic characterization of methylmalonyl-CoA mutase from patients with the mut-phenotype: evidence for naturally occuring interallelic complementation (1997), Hum. Mol. Genet., 6, 1457-1464.
[Retey 1978] Retey, J.; Smith, E.H.; Zagalak, B. Investigation of the mechanism of the methylmalonyl-CoA mutase reaction with the substrate analogue: ethylmalonyl-CoA (1978), Eur. J. Biochem., 83, 437-451.
[Miyamoto 2003] Miyamoto, E.; Watanabe, F.; Charles, T.C.; Yamaji, R.; Inui, H.; Nakano, Y. Purification and characterization of homodimeric methylmalonyl-CoA mutase from Sinorhizobium meliloti (2003), Arch. Microbiol., 180, 151-154.
[Chowdhury 1999] Chowdhury, S.; Banerjee, R. Role of the dimethylbenzimidazole tail in the reaction catalyzed by coenzyme B12-dependent methylmalonyl-CoA mutase (1999), Biochemistry, 38, 15287-15294.
[Mancia 1999] Mancia, F.; Smith, G.A.; Evans, P.R. Crystal structure of substrate complexes of methylmalonyl-CoA mutase (1999), Biochemistry, 38, 7999-8005.
[Chowdhury 2000] Chowdhury, S.; Banerjee, R. Thermodynamic and kinetic characterization of Co-C bond homolysis catalyzed by coenzyme B(12)-dependent methylmalonyl-CoA mutase (2000), Biochemistry, 39, 7998-8006.
[Thoma 2000] Thoma, N.H.; Evans, P.R.; Leadlay, P.F. Protection of radical intermediates at the active site of adenosylcobalamin-dependent methylmalonyl-CoA mutase (2000), Biochemistry, 39, 9213-9221.
[Chowdhury 2001] Chowdhury, S.; Thomas, M.G.; Escalante-Semerena, J.C.; Banerjee, R. The coenzyme b12 analog 5'-deoxyadenosylcobinamide-gdp supports catalysis by methylmalonyl-coa mutase in the absence of trans-ligand coordination (2001), J. Biol. Chem., 276, 1015-1019.
[Vlasie 2002] Vlasie, M.; Chowdhury, S.; Banerjee, R. Importance of the histidine ligand to coenzyme B12 in the reaction catalyzed by methylmalonyl-CoA mutase (2002), J. Biol. Chem., 277, 18523-18527.
[Korotkova 2004] Korotkova, N.; Lidstrom, M.E. MeaB is a component of the methylmalonyl-CoA mutase complex required for protection of the enzyme from inactivation (2004), J. Biol. Chem., 279, 13652-13658.
[Vlasie 2004] Vlasie, M.D.; Banerjee, R. When a spectator turns killer: suicidal electron transfer from cobalamin in methylmalonyl-CoA mutase (2004), Biochemistry, 43, 8410-8417.
[Kambo 2005] Kambo, A.; Sharma, V.S.; Casteel, D.E.; Woods, V.L., Jr.; Pilz, R.B.; Boss, G.R. Nitric oxide inhibits mammalian methylmalonyl-CoA mutase (2005), J. Biol. Chem., 280, 10073-10082.
[Chandler 2006] Chandler, R.J.; Aswani, V.; Tsai, M.S.; Falk, M.; Wehrli, N.; Stabler, S.; Allen, R.; Sedensky, M.; Kazazian, H.H.; Venditti, C.P. Propionyl-CoA and adenosylcobalamin metabolism in Caenorhabditis elegans: evidence for a role of methylmalonyl-CoA epimerase in intermediary metabolism (2006), Mol. Genet. Metab., 89, 64-73.
[Deodato 2006] Deodato, F.; Boenzi, S.; Santorelli, F.M.; Dionisi-Vici, C. Methylmalonic and propionic aciduria (2006), Am. J. Med. Genet. C Semin. Med. Genet., 142C, 104-112.
[Padovani 2006a] Padovani, D.; Banerjee, R. Alternative pathways for radical dissipation in an active site mutant of B12-dependent methylmalonyl-CoA mutase (2006), Biochemistry, 45, 2951-2959.
[Padovani 2006b] Padovani, D.; Banerjee, R. Assembly and protection of the radical enzyme, methylmalonyl-CoA mutase, by its chaperone (2006), Biochemistry, 45, 9300-9306.
[Carlucci 2007] Carlucci, F.; Rosi, F.; Tommassini, V.; Tabucchi, A. CE assay of methylmalonyl-coenzyme-A mutase activity (2007), Electrophoresis, 28, 1921-1925.
[Kwiecien 2006] Kwiecien, R.A.; Khavrutskii, I.V.; Musaev, D.G.; Morokuma, K.; Banerjee, R.; Paneth, P. Computational insights into the mechanism of radical generation in B12-dependent methylmalonyl-CoA mutase (2006), J. Am. Chem. Soc., 128, 1287-1292.
[Padovani 2006c] Padovani, D.; Labunska, T.; Banerjee, R. Energetics of interaction between the G-protein chaperone, MeaB, and B12-dependent methylmalonyl-CoA mutase (2006), J. Biol. Chem., 281, 17838-17844.
[Dybala-Defratyka 2007] Dybala-Defratyka, A.; Paneth, P.; Banerjee, R.; Truhlar, D.G. Coupling of hydrogenic tunneling to active-site motion in the hydrogen radical transfer catalyzed by a coenzyme B12-dependent mutase (2007), Proc. Natl. Acad. Sci. USA, 104, 10774-10779.
[Naranjo 2008] Naranjo, V.; Acevedo-Whitehouse, K.; Vicente, J.; Gortazar, C.; de la Fuente, J. Influence of methylmalonyl-CoA mutase alleles on resistance to bovine tuberculosis in the European wild boar (Sus scrofa) (2008), Anim. Genet., 39, 316-320.
[Paizs 2008] Paizs, C.; Diemer, T.; Retey, J. The putative coenzyme B12-dependent methylmalonyl-CoA mutase from potatoes is a phosphatase (2008), Bioorg. Chem., 36, 261-264.
[Nakao 2009] Nakao, M.; Hironaka, S.; Harada, N.; Adachi, T.; Bito, T.; Yabuta, Y.; Watanabe, F.; Miura, T.; Yamaji, R.; Inui, H.; Nakano, Y. Cobalamin deficiency results in an abnormal increase in l-methylmalonyl-co-enzyme-A mutase expression in rat liver and COS-7 cells (2009), Br. J. Nutr., 101, 492-498.
[Savvi 2008] Savvi, S.; Warner, D.F.; Kana, B.D.; McKinney, J.D.; Mizrahi, V.; Dawes, S.S. Functional characterization of a vitamin B12-dependent methylmalonyl pathway in Mycobacterium tuberculosis: implications for propionate metabolism during growth on fatty acids (2008), J. Bacteriol., 190, 3886-3895.
[Froese 2009] Froese, D.S.; Dobson, C.M.; White, A.P.; Wu, X.; Padovani, D.; Banerjee, R.; Haller, T.; Gerlt, J.A.; Surette, M.G.; Gravel, R.A. Sleeping beauty mutase (sbm) is expressed and interacts with ygfd in Escherichia coli (2009), Microbiol. Res., 164, 1-8.
[Bandarian 2008] Bandarian, V. Delivery of tailor-made cobalamin to methylmalonyl-CoA mutase (2008), Nat. Chem. Biol., 4, 158-159.
[Miyamoto 2010] Miyamoto, E.; Tanioka, Y.; Nishizawa-Yokoi, A.; Yabuta, Y.; Ohnishi, K.; Misono, H.; Shigeoka, S.; Nakano, Y.; Watanabe, F. Characterization of methylmalonyl-CoA mutase involved in the propionate photoassimilation of Euglena gracilis Z (2010), Arch. Microbiol., 192, 437-446.
[Zhang 2010] Zhang, H.; Boghigian, B.A.; Pfeifer, B.A. Investigating the role of native propionyl-CoA and methylmalonyl-CoA metabolism on heterologous polyketide production in Escherichia coli (2010), Biotechnol. Bioeng., 105, 567-573.
[Botella 2009] Botella, L.; Lindley, N.D.; Eggeling, L. Formation and metabolism of methylmalonyl coenzyme A in Corynebacterium glutamicum (2009), J. Bacteriol., 191, 2899-2901.
[Mo 2009] Mo, S.; Ban, Y.H.; Park, J.W.; Yoo, Y.J.; Yoon, Y.J. Enhanced FK506 production in Streptomyces clavuligerus CKD1119 by engineering the supply of methylmalonyl-CoA precursor (2009), J. Ind. Microbiol. Biotechnol., 36, 1473-1482.
[Ballhausen 2009] Ballhausen, D.; Mittaz, L.; Boulat, O.; Bonafe, L.; Braissant, O. Evidence for catabolic pathway of propionate metabolism in CNS: expression pattern of methylmalonyl-CoA mutase and propionyl-CoA carboxylase alpha-subunit in developing and adult rat brain (2009), Neuroscience, 164, 578-587.
[Takahashi-Iniguez 2011] Takahashi-Iniguez, T.; Garcia-Arellano, H.; Trujillo-Roldan, M.A.; Flores, M.E. Protection and reactivation of human methylmalonyl-CoA mutase by MMAA protein (2011), Biochem. Biophys. Res. Commun., 404, 443-447.
[Froese 2010] Froese, D.S.; Kochan, G.; Muniz, J.R.; Wu, X.; Gileadi, C.; Ugochukwu, E.; Krysztofinska, E.; Gravel, R.A.; Oppermann, U.; Yue, W.W. Structures of the human GTPase MMAA and vitamin B12-dependent methylmalonyl-CoA mutase and insight into their complex formation (2010), J. Biol. Chem., 285, 38204-38213.
[de la Fuente 2011] de la Fuente, J.; Gortazar, C.; Vicente, J.; Villar, M. Host expression of methylmalonyl-CoA mutase and tuberculosis: a missing link? (2011), Med. Hypotheses, 76, 361-364.
[Han 2012] Han, Y.; Hawkins, A.S.; Adams, M.W.; Kelly, R.M. Epimerase (Msed_0639) and mutase (Msed_0638 and Msed_2055) convert (S)-methylmalonyl-coenzyme A (CoA) to succinyl-CoA in the Metallosphaera sedula 3-hydroxypropionate/4-hydroxybutyrate cycle (2012), Appl. Environ. Microbiol., 78, 6194-6202.
[Buck 2012] Buck, N.E.; Wood, L.R.; Hamilton, N.J.; Bennett, M.J.; Peters, H.L. Treatment of a methylmalonyl-CoA mutase stopcodon mutation (2012), Biochem. Biophys. Res. Commun., 427, 753-757.
[Makins 2013] Makins, C.; Pickering, A.V.; Mariani, C.; Wolthers, K.R. Mutagenesis of a conserved glutamate reveals the contribution of electrostatic energy to adenosylcobalamin co-C bond homolysis in ornithine 4,5-aminomutase and methylmalonyl-CoA mutase (2013), Biochemistry, 52, 878-888.
[Ouattara 2013] Ouattara, B.; Duplessis, M.; Girard, C.L. Optimization and validation of a reversed-phase high performance liquid chromatography method for the measurement of bovine liver methylmalonyl-coenzyme a mutase activity (2013), BMC Biochem., 14, 25.
[Chandler 2012] Chandler, R.J.; Venditti, C.P. Pre-clinical efficacy and dosing of an AAV8 vector expressing human methylmalonyl-CoA mutase in a murine model of methylmalonic acidemia (MMA) (2012), Mol. Genet. Metab., 107, 617-619.
[Gotoh 2015] Gotoh, K.; Nakajima, Y.; Tajima, G.; Hotta, Y.; Kataoka, T.; Kawade, Y.; Sugiyama, N.; Ito, T.; Kimura, K.; Maeda, Y. Assay for methylmalonyl coenzyme A mutase activity based on determination of succinyl coenzyme A by ultrahigh-performance liquid chromatography tandem mass spectrometry (2015), Anal. Bioanal. Chem., 407, 5281-5286 .
[Takahashi-Iniguez 2017] Takahashi-Iniguez, T.; Gonzalez-Noriega, A.; Michalak, C.; Flores, M.E. Human MMAA induces the release of inactive cofactor and restores methylmalonyl-CoA mutase activity through their complex formation (2017), Biochimie, 142, 191-196 .
[Yabuta 2015] Yabuta, Y.; Kamei, Y.; Bito, T.; Arima, J.; Yoneda, K.; Sakuraba, H.; Ohshima, T.; Nakano, Y.; Watanabe, F. Functional and structural characteristics of methylmalonyl-CoA mutase from Pyrococcus horikoshii (2015), Biosci. Biotechnol. Biochem., 79, 710-717 .
[Bito 2014] Bito, T.; Yabuta, Y.; Ichiyanagi, T.; Kawano, T.; Watanabe, F. A dodecylamine derivative of cyanocobalamin potently inhibits the activities of cobalamin-dependent methylmalonyl-CoA mutase and methionine synthase of Caenorhabditis elegans (2014), FEBS open bio, 4, 722-729 .